Regulon: PurR regulon
Species: Oenococcus oeni PSU-1
Database: RegPrecise 3
Biological process: Purine metabolism
Effector: 5-phosphoribosyl 1-pyrophosphate
Regulator family: PurR
Regulator locus tag: OEOE_1543
Regulog: PurR - Lactobacillaceae
Regulator type: Transcription factor
Regulation mode: repressor
Size: 7 genes in 2 operons
Method: comparative genomics reconstruction; positions are relative to the first gene's start codon

Regulated operons:
Operon guaC
  Site: AAAAACTAACAAG at -176 (score 4.1)
  guaC (OEOE_0535): GMP reductase (EC 1.7.1.7)
Operon purE-purK-purC-purS-purQ-purL
  Sites: AAACACGAAATAT at -130 (score 4.6); AAAAACGAACGTT at -79 (score 5.3)
  purE (OEOE_1138): Phosphoribosylaminoimidazole carboxylase catalytic subunit (EC 4.1.1.21)
  purK (OEOE_1137): Phosphoribosylaminoimidazole carboxylase ATPase subunit (EC 4.1.1.21)
  purC (OEOE_1136): Phosphoribosylaminoimidazole-succinocarboxamide synthase (EC 6.3.2.6)
  purS (OEOE_1135): Phosphoribosylformylglycinamidine synthase, PurS subunit (EC 6.3.5.3)
  purQ (OEOE_1134): Phosphoribosylformylglycinamidine synthase, glutamine amidotransferase subunit (EC 6.3.5.3)
  purL (OEOE_1133): Phosphoribosylformylglycinamidine synthase, synthetase subunit (EC 6.3.5.3)
